Causal activity model. Organism: Danio rerio.

1. activity of cobll1a [mutant phenotype: PMID 38699158]
   is causally upstream of or within retinoic acid metabolic process [mutant phenotype: PMID 38699158]

2. activity of cobll1a [mutant phenotype: PMID 38699158]
   is causally upstream of or within regulation of lipoprotein metabolic process [mutant phenotype: PMID 38699158]

3. activity of cobll1a [mutant phenotype: PMID 38699158]
   is causally upstream of or within lipid homeostasis [mutant phenotype: PMID 38699158]

Gene products: cobll1a

Model: Lipid homeostasis enabled by cobll1a Drer